Organism: Homo sapiens
Source: DisGeNet, disease

Members (12):
1. AKR1D1, BMP2, BMP6, CP, HAMP, HFE, HJV, HP, SLC11A2, SLC40A1, TFR2, TNF

Category: Hereditary hemochromatosis